Glycolate transporter in Arabidopsis thaliana
Subsystem of OptFlux repository model AraGEM, a genome-scale metabolic model of Arabidopsis thaliana. It holds 2 reactions.

1. TCP17
   Glycolate_c [cytosol] <=> Glycolate_p [plastid]

2. TCX3
   Glycolate_c [cytosol] <=> Glycolate_x [peroxisome]